EC 3.8.1.5: haloalkane dehalogenase (BRENDA) (part 1 of 9)
Reaction: 1-Haloalkane + H2O = a primary alcohol + halide
Class: Hydrolases > Acting on halide bonds > In carbon-halide compounds
Synonyms: 1,3,4,6,-tetrachloro-1,4-cyclohexadiene halidohydrolase, 1-chlorohexane halidohydrolase, 1-haloalkane dehalogenase, DadB, DatA, DbeA, DbjA, DhaA, DhaA31, DhaB, DhaC, DhAf, DhlA, DhmA, DmaA, dmbA, DmbB, DmbC, dmlA, DmmA, DmrA, DmrB, DmsA, DmtA, DmxA, DpcA, DppA, DrbA, DspA, haloalkane dehalogenase, HanR, HLD, LinB, LinBMI, LinBUT, Rv2579
KEGG pathways: Chloroalkane and chloroalkene degradation; Chlorocyclohexane and chlorobenzene degradation; Microbial metabolism in diverse environments
MetaCyc pathways: 1,2-dichloroethane degradation; butachlor degradation; gamma-hexachlorocyclohexane degradation

Protein in Sphingomonas paucimobilis: e.g. Pseudomonas paucimobilis; UT26 [Nagata 1999, Nagata 1997]; UT26 [Marek 2000, Smatanova 1999, Damborsky 1999]; enzyme LinB [Bohac 2002, Oakley 2002, Oakley 2004, Chaloupkova 2003]; studied in [Nagata 2005, Kmunicek 2005, Westerbeek 2012]; linB (P51698) (expression in Pichia pastoris) [Nakamura 2006]; linB (P51698) [Silberstein 2007, Otyepka 2008]; gene linB [Koudelakova 2013]
Reaction and mechanism in Sphingomonas paucimobilis: 1-haloalkane + H2O = a primary alcohol + halide (alpha/beta hydrolase with catalytic triad, i.e. nucleophile (Asp124)-histidine (H289)-acid (Asp260), during catalytic reaction) [Nagata 1999]; 1-haloalkane + H2O = a primary alcohol + halide (3 features are important for catalytic performance: i. a catalytic triad, ii. anoxyanion hole, and iii. the halide-stabilizing residues, which are not conserved among different haloalkane dehalogenases, active site structure, Asn38 is involved, SN2 reaction mechanism, modeling, overview) [Bohac 2002]; 1-haloalkane + H2O = a primary alcohol + halide (low activity with small, chlorinated alkanes, importance of active site water molecules and reaction products in molecular docking) [Oakley 2002]; 1-haloalkane + H2O = a primary alcohol + halide (catalytic nucleophile Asp108, which is the most disordered catalytic residue, catalytic base His272, structure-based reaction mechanism, active site structure, overview) [Oakley 2004]; 1-haloalkane + H2O = a primary alcohol + halide (H272 singly protonated at Ndelta1 and D108 in conformation A give the most exothermic reactionwith DeltaH of -22 kcal/mol) [Oakley 2004]; 1-haloalkane + H2O = a primary alcohol + halide (substrate specificity is influenced by the size and shape of their entrance tunnel, surface residue Leu177 is involved and located at the tunnel opening) [Chaloupkova 2003]
Natural substrates and products in Sphingomonas paucimobilis: 1,3,4,6-tetrachloro-1,4,cyclohexadiene + 2 H2O -> 2,5-dichloro-2,5-cyclohexadiene-1,4-diol + 2 chloride [Nagata 1999, Nagata 1997]; n-haloalkanes + H2O -> primary alcohols + halide (broad substrate range) [Nagata 1999, Nagata 1997, Marek 2000, Smatanova 1999]; 1-haloalkane + H2O -> a primary alcohol + halide [Silberstein 2007, Otyepka 2008]
Substrates and products in Sphingomonas paucimobilis: 1-chlorodecane + H2O -> decanol + chloride [Nagata 1999]; 2-chlorobutane + H2O -> 2-butanol + chloride [Nagata 1999]; haloalkane + H2O -> alcohol + halide [Nagata 1999]; 1,2-dibromoethane + H2O -> 2-bromoethanol + bromide [Nagata 1997, Chaloupkova 2003, Nakamura 2006]; 1,2-dichloroethane + H2O -> 2-chloroethanol + chloride [Nagata 1997, Chaloupkova 2003]; 1-chloro-2-bromoethane + H2O -> ? [Nagata 1997]; 1-chlorobutane + H2O -> butanol + chloride [Nagata 1997]; haloalkane + H2O -> alcohol + halide (broad specificity) [Nagata 1997, Marek 2000, Smatanova 1999]; haloalkane + H2O -> alcohol + halide (alpha,omega-dihalogenated ethanes, preference for long-chain haloalkanes) [Nagata 1997]; haloalkane + H2O -> alcohol + halide (comparison of substrate specificities and classification) [Damborsky 1999]; 1-chlorobutane + H2O -> n-butanol + chloride [Bohac 2002, Oakley 2002, Chaloupkova 2003]; 1-haloalkane + H2O -> primary alcohol + halide [Bohac 2002]; 1,2-dichloroethane + H2O -> 2-chloroethanol + chloride (low activity) [Oakley 2002]; 1,2-dichloropropane + H2O -> 2-chloropropan-1-ol + chloride (low activity) [Oakley 2002]; 1-chloro-2,2-dimethylpropane + H2O -> 2,2-dimethylpropan-1-ol + chloride [Oakley 2004]; 1,2,3-trichloropropane + H2O -> 2,3-dichloro-1-propanol + chloride [Chaloupkova 2003]; 1,2-dichloropropane + H2O -> 2-chloropropan-1-ol + chloride [Chaloupkova 2003]; 1,3-diiodopropane + H2O -> 3-iodopropanol + iodide [Chaloupkova 2003]; 1-bromobutane + H2O -> n-butanol + bromide [Chaloupkova 2003, Kmunicek 2005]; 1-chlorohexane + H2O -> n-hexanol + chloride [Chaloupkova 2003]; 1-iodobutane + H2O -> n-butanol + iodide [Chaloupkova 2003]; 3-chloro-2-methylpropene + H2O -> 2-methylpropene-3-ol + chloride [Chaloupkova 2003]; bromocyclohexane + H2O -> cyclohexanol + bromide [Chaloupkova 2003, Kmunicek 2005]; chlorocyclohexane + H2O -> cyclohexanol + chloride [Chaloupkova 2003]; substrate specificity is influenced by the size and shape of their entrance tunnel, surface residue Leu177 is involved and located at the tunnel opening [Chaloupkova 2003]; 1-chlorohexane + H2O -> hexanol + chloride (best substrate) [Nagata 2005]; beta-hexachlorocyclohexane + H2O -> 2,3,4,5,6-pentachlorocyclohexanol + chloride (ratio kcat/KM is two orders of magnitude lower than for best substrate 1-chlorohexane. Product is not further degraded) [Nagata 2005]; 1,3-dibromopropane + H2O -> 3-bromo-1-propanol + bromide [Kmunicek 2005]; 1,5-dichloropentane + H2O -> 5-chloro-1-pentanol + chloride [Kmunicek 2005]
Substrates and products in Sphingomonas paucimobilis: 1-bromo-2-methylpropane + H2O -> 2-methylpropanol + bromide [Kmunicek 2005]; 1-bromohexane + H2O -> n-hexanol + bromide [Kmunicek 2005]; 1-chloroheptane + H2O -> heptanol + chloride [Kmunicek 2005]; 1-chlorohexane + H2O -> hexanol + chloride [Kmunicek 2005]; 1-chlorooctane + H2O -> octanol + chloride [Kmunicek 2005]; 1-iodohexane + H2O -> n-hexanol + iodide [Kmunicek 2005]; 3-chloro-2-(chloromethyl)-1-propene + H2O -> 2-chloromethyl-2-propen-1-ol + Cl- [Kmunicek 2005]; quantitative analysis of substrate specificity [Kmunicek 2005]; 1-chlorobutane + H2O <=> butanol + chloride [Nakamura 2006]; 1,2,3-trichloropropane + H2O -> ? [Westerbeek 2012]; 1,3,4,6-tetrachloro-1,4-cyclohexadiene + H2O -> ? [Westerbeek 2012]; 1,3-dibromo-2-phenylpropane + H2O -> ? (desymmetrisation of a dihaloalkane is followed by kinetic resolution of the chiral haloalcohol that is produced in the first step, increase of the enantiomeric excess of the respective haloalcohol) [Westerbeek 2012]; the enzyme catalyses the conversion of prochiral short-chain dihaloalkanes and a meso dihaloalkane, yielding enantioenriched haloalcohols, single enzyme tandem conversion of a prochiral or meso dihaloalkane to chiral haloalcohol and prochiral or meso diol, substrate specificity, overview [Westerbeek 2012]
Inhibitors (-) in Sphingomonas paucimobilis: 1,2-Dichloroethane (competitive to 1-chlorobutane) [Oakley 2002]; 1,2-dichloropropane (competitive to 1-chlorobutane) [Oakley 2002]
Ki in Sphingomonas paucimobilis: inhibition kinetics [Oakley 2002]; 0.97 mM for 1,2-dichloropropane (pH 8.6, 37°C, recombinant enzyme) [Oakley 2002]; 2.31 mM for 1,2-Dichloroethane (pH 8.6, 37°C, recombinant enzyme) [Oakley 2002]
KM in Sphingomonas paucimobilis: 1.18 mM for 1-Chlorobutane (UT26, His-tagged purified protein) [Nagata 1999]; kinetics of recombinant wild-type and mutant enzymes, analysis of electrostatic interaction energies [Bohac 2002]; 0.25 mM for 1,2-Dichloroethane (pH 8.6, 37°C, recombinant enzyme) [Oakley 2002]; 0.26 mM for 1,2-dichloropropane (pH 8.6, 37°C, recombinant enzyme) [Oakley 2002]; steady-state kinetics of wild-type and mutant enzymes using substrate 1-chlorobutane and 1,2-dibromoethane [Chaloupkova 2003]; 0.235 mM for 1-Chlorobutane (pH 8.6, 37°C, recombinant wild-type enzyme, data from 2 experimental sets) [Chaloupkova 2003]; 5.65 mM for 1,2-Dibromoethane (pH 8.6, 37°C, recombinant wild-type enzyme, data from 2 experimental sets) [Chaloupkova 2003]; 0.005 mM for 1-Chlorohexane (pH 8.6, 37°C) [Kmunicek 2005]; 0.01 mM for 1-bromohexane (pH 8.6, 37°C) [Kmunicek 2005]; 0.01 mM for 1-iodohexane (pH 8.6, 37°C) [Kmunicek 2005]; 0.015 mM for 1-Chloroheptane (pH 8.6, 37°C) [Kmunicek 2005]; 0.019 mM for 1,5-Dichloropentane (pH 8.6, 37°C) [Kmunicek 2005]; 0.021 mM for bromocyclohexane (pH 8.6, 37°C) [Kmunicek 2005]; 0.021 mM for 1-Chlorooctane (pH 8.6, 37°C) [Kmunicek 2005]; 0.04 mM for 1,3-dibromopropane (pH 8.6, 37°C) [Kmunicek 2005]; 0.043 mM for 1-bromobutane (pH 8.6, 37°C) [Kmunicek 2005]; 0.05 mM for 1-bromo-2-methylpropane (pH 8.6, 37°C) [Kmunicek 2005]; 0.079 mM for 3-chloro-2-(chloromethyl)-1-propene (pH 8.6, 37°C) [Kmunicek 2005]; substrate specificity and kinetics, overview [Westerbeek 2012]
kcat in Sphingomonas paucimobilis: 0.91 s-1 for 1,2-dichloropropane (pH 8.6, 37°C, recombinant enzyme) [Oakley 2002]; 1.05 s-1 for 1,2-Dichloroethane (pH 8.6, 37°C, recombinant enzyme) [Oakley 2002]; 1.055 s-1 for 1-Chlorobutane (pH 8.6, 37°C, recombinant wild-type enzyme, data from 2 experimental sets) [Chaloupkova 2003]; 26.4 s-1 for 1,2-Dibromoethane (pH 8.6, 37°C, recombinant wild-type enzyme, data from 2 experimental sets) [Chaloupkova 2003]; 1.033 s-1 for 1-Chlorohexane (pH 8.6, 37°C) [Kmunicek 2005]; 1.05 s-1 for 1-bromohexane (pH 8.6, 37°C) [Kmunicek 2005]; 1.36 s-1 for bromocyclohexane (pH 8.6, 37°C) [Kmunicek 2005]; 1.6 s-1 for 1-bromo-2-methylpropane (pH 8.6, 37°C) [Kmunicek 2005]; 2.33 s-1 for 1-iodohexane (pH 8.6, 37°C) [Kmunicek 2005]; 2.45 s-1 for 1,5-Dichloropentane (pH 8.6, 37°C) [Kmunicek 2005]; 2.75 s-1 for 1-Chlorooctane (pH 8.6, 37°C) [Kmunicek 2005]; 3-6 s-1 for 1-Chloroheptane (pH 8.6, 37°C) [Kmunicek 2005]; 3.345 s-1 for 1-Chloroheptane (pH 8.6, 37°C) [Kmunicek 2005]; 3.41 s-1 for 1-bromobutane (pH 8.6, 37°C) [Kmunicek 2005]; 6.08 s-1 for 1-Chlorohexane (pH 8.6, 37°C) [Kmunicek 2005]; 6.6 s-1 for 1,3-dibromopropane (pH 8.6, 37°C) [Kmunicek 2005]; 8.17 s-1 for 3-chloro-2-(chloromethyl)-1-propene (pH 8.6, 37°C) [Kmunicek 2005]
Specific activity in Sphingomonas paucimobilis: comparison of wild-type and His-tagged enzyme concerning reaction rates for several substrates, remaining activity about 80% [Nagata 1999]; 0.0007 µmol/min/mg (substrate 1,2-dichloroethane) [Oakley 2002]; 0.0016 µmol/min/mg (substrate 1,2-dichloropropane) [Oakley 2002]; 4.09 µmol/min/mg (substrate 1-chlorobutane) [Oakley 2002]; data from 2 experimental sets, relative activity of diverse L177 mutants compared to the wild-type enzyme with the different substrates, overview [Chaloupkova 2003]; 0.16 µmol/min/mg (purified recombinant wild-type enzyme, substrate chlorocyclohexane) [Chaloupkova 2003]; 1.54 µmol/min/mg (purified recombinant wild-type enzyme, substrate 1-iodobutane) [Chaloupkova 2003]; 1.57 µmol/min/mg (purified recombinant wild-type enzyme, substrate 1-chlorohexane) [Chaloupkova 2003]; 1.61 µmol/min/mg (purified recombinant wild-type enzyme, substrate bromocyclohexane) [Chaloupkova 2003]; 1.88 µmol/min/mg (purified recombinant wild-type enzyme, substrate 1-chlorobutane) [Chaloupkova 2003]; 2.18 µmol/min/mg (purified recombinant wild-type enzyme, substrate 1,3-diiodopropane) [Chaloupkova 2003]; 3.33 µmol/min/mg (purified recombinant wild-type enzyme, substrate 1-bromoobutane) [Chaloupkova 2003]; 8.03 µmol/min/mg (purified recombinant wild-type enzyme, substrate 3-chloro-2-methylpropene) [Chaloupkova 2003]; 12.3 µmol/min/mg (purified recombinant wild-type enzyme, substrate 1,2-dibromoethane) [Chaloupkova 2003]; 1.86 µmol/min/mg (substrate 1-chlorobutane, 37°C, pH 8.6) [Nakamura 2006]; 15.6 µmol/min/mg (substrate 1,2-dibromoethane, 37°C, pH 8.6) [Nakamura 2006]
Function in Sphingomonas paucimobilis: evolution (the enzyme belongs to the alpha/beta-hydrolase superfamily) [Koudelakova 2013]
Localisation in Sphingomonas paucimobilis: extracellular [Nakamura 2006]
Post-translational modification in Sphingomonas paucimobilis: glycoprotein (enzyme contains a 2.8 kDa high mannose core, glycosylation has no effect on activity, protein folding or thermal stability) [Nakamura 2006]
Variants in Sphingomonas paucimobilis: F151W (UT26, His-tagged mutant) [Nagata 1999]; W109L (UT26, His-tagged mutant, no activity) [Nagata 1999]; UT26, W175 probably naturally exchanged for F or Q explaining substrate specificities [Nagata 1997]; F151L (site-directed mutagenesis, altered catalytic properties compared to the wild-type enzyme) [Bohac 2002]; F151W (site-directed mutagenesis, altered catalytic properties compared to the wild-type enzyme) [Bohac 2002]; F151Y (site-directed mutagenesis, altered catalytic properties compared to the wild-type enzyme) [Bohac 2002]; F169L (site-directed mutagenesis, altered catalytic properties compared to the wild-type enzyme) [Bohac 2002]; N38D (site-directed mutagenesis, altered catalytic properties compared to the wild-type enzyme) [Bohac 2002]; N38E (site-directed mutagenesis, altered catalytic properties compared to the wild-type enzyme) [Bohac 2002]; N38F (site-directed mutagenesis, altered catalytic properties compared to the wild-type enzyme) [Bohac 2002]; N38Q (site-directed mutagenesis, altered catalytic properties compared to the wild-type enzyme) [Bohac 2002]; W109L (site-directed mutagenesis, altered catalytic properties compared to the wild-type enzyme) [Bohac 2002]; L177A (site-directed mutagenesis, slightly reduced activity compared to the wild-type enzyme) [Chaloupkova 2003]; L177C (site-directed mutagenesis, altered substrate specificity, especially high activity with 1-iodobutane, bromocyclohexane and 1-bromobutane) [Chaloupkova 2003]; L177D (site-directed mutagenesis, highly reduced activity compared to the wild-type enzyme) [Chaloupkova 2003]; L177E (site-directed mutagenesis, mutant cannot be expressed in Escherichia coli due to incorrect protein folding) [Chaloupkova 2003]; L177F (site-directed mutagenesis, slightly reduced activity compared to the wild-type enzyme) [Chaloupkova 2003]; L177H (site-directed mutagenesis, highly reduced activity compared to the wild-type enzyme) [Chaloupkova 2003]; L177I (site-directed mutagenesis, inactive mutant, incorrect protein folding) [Chaloupkova 2003]; L177M (site-directed mutagenesis, slightly reduced activity compared to the wild-type enzyme) [Chaloupkova 2003]; L177N (site-directed mutagenesis, mutant cannot be expressed in Escherichia coli due to incorrect protein folding) [Chaloupkova 2003]; L177P (site-directed mutagenesis, inactive mutant, incorrect protein folding) [Chaloupkova 2003]; L177Q (site-directed mutagenesis, altered substrate specificity, especially high activity with 1-iodobutane and 1-bromobutane) [Chaloupkova 2003]
Variants in Sphingomonas paucimobilis: L177R (site-directed mutagenesis, highly reduced activity compared to the wild-type enzyme) [Chaloupkova 2003]; L177S (site-directed mutagenesis, altered substrate specificity, especially high activity with 1-iodobutane and 1-bromobutane) [Chaloupkova 2003]; L177T (site-directed mutagenesis, altered substrate specificity, especially high activity with 1-iodobutane and 1-bromobutane) [Chaloupkova 2003]; L177V (site-directed mutagenesis, altered substrate specificity, especially high activity with 1-bromobutane) [Chaloupkova 2003]; L177W (site-directed mutagenesis, altered substrate specificity, specifically highly active with 1-chlorobutane) [Chaloupkova 2003]; L177Y (site-directed mutagenesis, altered substrate specificity, especially low activity with 1,2-dibromoethane) [Chaloupkova 2003]
Subunits in Sphingomonas paucimobilis: monomer (1 * 32000, SDS-PAGE) [Nagata 1997]; primary halide-stabilizing residues are Asn41 and Trp107, secondary halide-stabilizing residues are Phe205, Pro206, and Ile209 [Bohac 2002]; x * 33000 [Oakley 2004]; 2 enzyme conformations A and B [Oakley 2004]; x * 31700, expression in Escherichia coli, x * 34800, expression in Pichia pastoris, SDS-PAGE. x * 33800, His-tagged enzyme expressed in Escherichia coli, mass spectrometry [Nakamura 2006]
Molecular weight in Sphingomonas paucimobilis: 32000 Da (gel filtration, SDS-PAGE) [Nagata 1997]; 33000 Da (x * 33000) [Oakley 2004]; 31700 Da (x * 31700, expression in Escherichia coli, x * 34800, expression in Pichia pastoris, SDS-PAGE. x * 33800, His-tagged enzyme expressed in Escherichia coli, mass spectrometry) [Nakamura 2006]; 33800 Da (x * 31700, expression in Escherichia coli, x * 34800, expression in Pichia pastoris, SDS-PAGE. x * 33800, His-tagged enzyme expressed in Escherichia coli, mass spectrometry) [Nakamura 2006]; 34800 Da (x * 31700, expression in Escherichia coli, x * 34800, expression in Pichia pastoris, SDS-PAGE. x * 33800, His-tagged enzyme expressed in Escherichia coli, mass spectrometry) [Nakamura 2006]
pH optimum in Sphingomonas paucimobilis: 8.2 [Nagata 1997]; 7.5 (assay at) [Bohac 2002]; 8.6 (assay at) [Oakley 2002, Chaloupkova 2003]; 8.2 (assay at) [Westerbeek 2012]
Temperature optimum in Sphingomonas paucimobilis: 37 °C (assay at) [Bohac 2002, Oakley 2002, Chaloupkova 2003]; 30 °C (assay at) [Westerbeek 2012]
Thermal stability in Sphingomonas paucimobilis: 41.7 °C (melting temperature, enzyme expressed in Pichia pastoris) [Nakamura 2006]; 41.8 °C (melting tempreature, enzyme expressed in Escherichia coli) [Nakamura 2006]
Organic solvents in Sphingomonas paucimobilis: DMSO (the enzyme retains activity) [Koudelakova 2013]; Ethylene glycol (the enzyme retains activity) [Koudelakova 2013]; analysis of organic solvent stability of the enzyme, effects of co-solvents in enzyme assays, overview. Ethyene glycol and 1,4-dioxane have a positive effect on enantioselectivity of the enzyme [Koudelakova 2013]; tetrahydrofuran (high inactivation rate) [Koudelakova 2013]
Crystal structure in Sphingomonas paucimobilis: structure with bound product 1,3-propanediol, alpha/beta hydrolase structure [Marek 2000]; synchrotron X-ray diffraction analysis shows that crystals belong to orthorhombic space group [Smatanova 1999]; comparison of crystal structures of haloalkane dehalogenases by homology models [Damborsky 1999]; crystallization of purified recombinant enzyme by hanging drop vapour diffusion method, from 18% PEG 6000, 0.2 M calcium acetate, and 0.1 M Tris, pH 8.9, determination of enzyme ligand complexe structures with substrates 1-chlorobutane, 1,2-dichloroethane, and 1,2-dichloropropane, X-ray diffraction structure determination and analysis at 1.8-1.9 A resolution [Oakley 2002]; 12 mg/ml purified recombinant His-tagged enzyme, effective crystallization conditions are not same as for the nontagged enzyme, hanging drop vapour diffusion method, 200 mM MgCl2, 100 mM Tris-HCl, pH 8.5, 20% w/v PEG 4000, equal volumes of 0.001 ml of protein and well solution are mixed on siliconized cover slips, 3 days, crystals are used for seeding, another 3 days, X-ray diffraction structure determination and analysis at 0.95 A resolution, molecular dynamics simulation [Oakley 2004]; side-chain of catalytic nucleophile N108 displays a high degree of disorder [Oakley 2004]
Cloning in Sphingomonas paucimobilis: UT26, His-tagged protein expressed in Escherichia coli [Nagata 1999]; UT26, overexpression in Escherichia coli [Nagata 1997]; multiple alignment of protein sequences of cloned haloalkane dehalogenases [Damborsky 1999]; overexpression of His-tagged wild-type and mutant enzymes in Escherichia coli JM109 [Bohac 2002]; expression of wild-type and mutant enzymes in Escherichia coli [Chaloupkova 2003]; recombinant expression as N-terminally His-tagged enzyme in Escherichia coli TOP10 [Westerbeek 2012]
Purification in Sphingomonas paucimobilis: UT26, His-tagged protein purified on Ni-NTA resin [Nagata 1999]; UT26 [Nagata 1997]; recombinant His-tagged wild-type and mutant enzymes from Escherichia coli [Bohac 2002]; recombinant wild-type and mutant enzymes from Escherichia coli [Chaloupkova 2003]; recombinant enzyme expressed in Pichia pastoris [Nakamura 2006]; recombinant N-terminally His-tagged enzyme from Escherichia coli TOP10 by nickel affinity chromatography [Westerbeek 2012]
Application in Sphingomonas paucimobilis: agriculture (biodegradation of 1,2-dichloropropane and 2-chloropropane via modified enzyme) [Nagata 1999]; agriculture (biodegradation of pollutant insecticide gamma-hexachlorocyclohexane (lindane)) [Nagata 1997, Marek 2000]; agriculture (biocatalyzation and bioremediation of haloalkanes) [Damborsky 1999]; environmental protection (enzyme might be utilized for bioremediation of organohalide-contaminated industrial waste) [Oakley 2002]; environmental protection (because the halogenated substrates are often environmentally toxic industrial byproducts, the enzyme has been suggested to be an useful catalyst for biodegradation and bioremediation) [Silberstein 2007]; environmental protection (haloalkane dehalogenases are exploited for clean-up of groundwater contaminated by halogenated compounds, removal of the side-products from chemical synthesis, and biosensors detecting halogenated contaminants in the environment) [Otyepka 2008]; synthesis (haloalkane dehalogenases can be used for the production of highly enantioenriched haloalcohols) [Westerbeek 2012]; synthesis (the enzyme might be useful for biocatalytic syntheses in industrial processes) [Koudelakova 2013]
Names used in Sphingomonas paucimobilis: 1,3,4,6,-tetrachloro-1,4-cyclohexadiene halidohydrolase [Nagata 1997]; LinB [Bohac 2002, Oakley 2002, Oakley 2004, Chaloupkova 2003, Nakamura 2006, Silberstein 2007, Otyepka 2008, Westerbeek 2012, Koudelakova 2013]; haloalkane dehalogenase [Silberstein 2007, Otyepka 2008]; HLD [Koudelakova 2013]

References:
[Nagata 1999] Nagata, Y.; Hynkova, K.; Damborsky, J.; Takagi, M. Construction and characterization of histidine-tagged haloalkane dehalogenase (LinB) of a new substrate class from a gamma-hexachlorocyclohexane-degrading bacterium, Sphingomonas paucimobilis UT26 (1999), Protein Expr. Purif., 17, 299-304.
[Nagata 1997] Nagata, Y.; Miyauchi, K.; Damborsky, J.; Manova, K.; Ansorgova, A.; Takagi, M. Purification and characterization of a haloalkane dehalogenase of a new substrate class from a gamma-hexachlorocyclohexane-degrading bacterium, Sphingomonas paucimobilis UT26 (1997), Appl. Environ. Microbiol., 63, 3707-3710.
[Marek 2000] Marek, J.; Vevodova, J.; Smatanova, I.K.; Nagata, Y.; Svensson, L.A.; Newman, J.; Takagi, M.; Damborsky, J. Crystal structure of a haloalkane dehalogenase from Sphingomonas paucimobilis UT26 (2000), Biochemistry, 39, 14082-14086.
[Smatanova 1999] Smatanova, I.; Nagata, Y.; Svensson, L.A.; Takagi, M.; Marek, J. Crystallization and preliminary X-ray diffraction analysis of a haloalkane dehalogenase LinB from Sphingomonas paucimobilis UT26 (1999), Acta Crystallogr. Sect. D, 55, 1231-1233.
[Damborsky 1999] Damborsky, J.; Koca, J. Analysis of the reaction mechnism and substrate specificity of haloalkane dehalogenases by sequential and structural comparisons (1999), Protein Eng., 12, 989-998.
[Bohac 2002] Bohac, M.; Nagata, Y.; Prokop, M.; Monincova, M.; Tsuda, M.; Koca, J.; Damborsky, J. Halide-stabilizing residues of haloalkane dehalogenases studied by quantum mechanic calculations and site-directed mutagenesis (2002), Biochemistry, 41, 14272-14280.
[Oakley 2002] Oakley, A.J.; Prokop, Z.; Bohac, M.; Kmunicek, J.; Jedlicka, T.; Monincova, M.; Kuta-Smatanova, I.; Nagata, Y.; Damborsky, J.; Wilce, M.C.J. Exploring the structure and activity of haloalkane dehalogenase from Sphingomonas paucimobilis UT26: evidence for product- and water-mediated inhibition (2002), Biochemistry, 41, 4847-4855.
[Oakley 2004] Oakley, A.J.; Klvana, M.; Otyepka, M.; Nagata, Y.; Wilce, M.C.J.; Damborsky, J. Crystal structure of haloalkane dehalogenase LinB from Sphingomonas paucimobilis UT26 at 0.95 A resolution: dynamics of catalytic residues (2004), Biochemistry, 43, 870-878.
[Chaloupkova 2003] Chaloupkova, R.; Sykorova, J.; Prokop, Z.; Jesenska, A.; Moninkova, M.; Pavlova, M.; Tsuda, M.; Nagata, Y.; Damborsky, J. Modification of acivity and specificity of haloalkane dehalogenase from Sphingomonas paucimobilis UT26, by engineering of its entrance tunnel (2003), J. Biol. Chem., 278, 52622-52628.
[Nagata 2005] Nagata, Y.; Prokop, Z.; Sato, Y.; Jerabek, P.; Kumar, A.; Ohtsubo, Y.; Tsuda, M.; Damborsky, J. Degradation of beta-hexachlorocyclohexane by haloalkane dehalogenase LinB from Sphingomonas paucimobilis UT26 (2005), Appl. Environ. Microbiol., 71, 2183-2185.
[Kmunicek 2005] Kmunicek, J.; Hynkova, K.; Jedlicka, T.; Nagata, Y.; Negri, A.; Gago, F.; Wade, R.C.; Damborsky, J. Quantitative analysis of substrate specificity of haloalkane dehalogenase LinB from Sphingomonas paucimobilis UT26 (2005), Biochemistry, 44, 3390-3401.
[Nakamura 2006] Nakamura, T.; Zamocky, M.; Zdrahal, Z.; Chaloupkova, R.; Monincova, M.; Prokop, Z.; Nagata, Y.; Damborsky, J. Expression of glycosylated haloalkane dehalogenase LinB in Pichia pastoris (2006), Protein Expr. Purif., 46, 85-91.
[Silberstein 2007] Silberstein, M.; Damborsky, J.; Vajda, S. Exploring the binding sites of the haloalkane dehalogenase DhlA from Xanthobacter autotrophicus GJ10 (2007), Biochemistry, 46, 9239-9249.
[Otyepka 2008] Otyepka, M.; Banas, P.; Magistrato, A.; Carloni, P.; Damborsky, J. Second step of hydrolytic dehalogenation in haloalkane dehalogenase investigated by QM/MM methods (2008), Proteins, 70, 707-717.
[Westerbeek 2012] Westerbeek, A.; van Leeuwen, J.; Szymanski, W.; Feringa, B.; Janssen, D. Haloalkane dehalogenase catalysed desymmetrisation and tandem kinetic resolution for the preparation of chiral haloalcohols (2012), Tetrahedron, 68, 7645-7650.
[Koudelakova 2013] Koudelakova, T.; Bidmanova, S.; Dvorak, P.; Pavelka, A.; Chaloupkova, R.; Prokop, Z.; Damborsky, J. Haloalkane dehalogenases: biotechnological applications (2013), Biotechnol. J., 8, 32-45.